Curated chemical-gene interactions, Comparative Toxicogenomics Database
Organism: Mesocricetus auratus

Interactions in context:
- [Fructose co-treated with Dietary Fats co-treated with the compound] results in increased expression of ABCA1 mRNA (PMID 19509184)
- [Fructose co-treated with Dietary Fats co-treated with the compound] results in increased expression of FASN mRNA (PMID 19509184)
- [Fructose co-treated with Dietary Fats co-treated with the compound] results in increased expression of MLXIPL mRNA (PMID 19509184)
- [Fructose co-treated with Dietary Fats co-treated with the compound] results in increased expression of SCD1 mRNA (PMID 19509184)
- [Fructose co-treated with Dietary Fats co-treated with the compound] results in increased expression of SREBF1 mRNA (PMID 19509184)

Compound: T0901317 (MeSH C423915)
